Supinidine
KEGG compound C10400

[Properties]
- Formula: C8H13NO
- Exact mass: 139.0997
- Mol weight: 139.19

[Classification]
- Phytochemical compounds > Alkaloids > Alkaloids derived from ornithine > Pyrrolizidine alkaloids

[Cross-references]
- CAS: 551-59-7
- PubChem: 12586
- ChEBI: 9360
- KNApSAcK: C00002120
- J-GLOBAL: J16.960I
